calcium-binding protein KIC and related proteins
KEGG ortholog K24345
Symbol: KIC

[Functional classification]
- KEGG Orthology (KO) > Brite Hierarchies > Protein families: signaling and cellular processes > Cytoskeleton proteins
- Cytoskeleton proteins > Eukaryotic cytoskeleton proteins > Microtubules > Tubulin-binding proteins > Others

[Genes in model organisms]
- Arabidopsis thaliana (thale cress): AT2G46600, AT4G27280, PBP1
- Oryza sativa japonica (Japanese rice): 4327059, 4328132, 4341871

[References]
- Reddy VS et al. KIC, a novel Ca2+ binding protein with one EF-hand motif, interacts with a microtubule motor protein and regulates trichome morphogenesis. Plant Cell 16:185-200 (2004) PMID:14688294
